Data on one enzyme class from the literature (BRENDA)
Reaction: guanine15 in tRNA + 7-cyano-7-carbaguanine = 7-cyano-7-carbaguanine15 in tRNA + guanine

Sabina, J.; Soell, D. The RNA-binding PUA domain of archaeal tRNA-guanine transglycosylase is not required for archaeosine formation (2006), J. Biol. Chem., 281, 6993-7001.
Organisms: Pyrococcus furiosus
Substrates and products: tRNAguanine + 7-cyano-7-deazaguanine -> ? (archaeal TGT substitutes 7-cyano-7-deazaguanine for the G in position 15 of tRNA as the first step in archaeosine formation)
Variants: the C-terminal extension of the enzyme is not required for the selection of G15 as the site of base exchange. Truncated forms of Pyrococcus furiosus TGT retain their specificity for guanine exchange at position 15. Deletion of the PUA domain causes a 4fold drop in the observed kcat and results in a 75fold increased Km for tRNAAsp compared with full-length TGT
Cloning: truncated forms of TGT expressed in Escherichia coli

Bai, Y.; Fox, D.; Lacy, J.; Van Lanen, S.; Iwata-Reuyl, D. Hypermodification of tRNA in thermophilic archaea. Cloning, overexpression, and characterization of tRNA-guanine transglycosylase from Methanococcus jannaschii (2000), J. Biol. Chem., 275, 28731-28738.
Organisms: Methanocaldococcus jannaschii
Natural substrates and products: guanine15 in tRNA + 7-cyano-7-carbaguanine -> 7-cyano-7-carbaguanine15 in tRNA + guanine (i.e. 7-(cyano)-7-deazaguanine = preQ0)
Substrates and products: guanine15 in tRNA + 7-cyano-7-carbaguanine -> 7-cyano-7-carbaguanine15 in tRNA + guanine (i.e. 7-(cyano)-7-deazaguanine = preQ0. Haloferax volcanii tRNASer is used as substrate); the enzyme catalyzes a transglycosylation reaction in which guanine is eliminated from position 15 of the tRNA and an archaeosine precursor (preQ0) is inserted. The enzyme is able to utilize both guanine and the 7-deazaguanine base preQ0 as substrates, but not other 7-deazaguanine bases, and is able to modify tRNA from all three phylogenetic domains. The enzyme shows good activity with the tRNASer transcript as well as tRNA from Escherichia coli and yeast
Specific activity: 134 µmol/min/mg (purified recombinant TGT, pH 5.5, 80°C)
Function: evolution (biogenetic relationship of queuosine and archaeosine, overview. The elements necessary for tRNA recognition by the enzyme are not unique to archaeal tRNA); metabolism (GTP is apparently the primary precursor in the biosynthesis of queuosine, which in a series of steps is converted to 7-(cyano)-7-deazaguanine, i.e. preQ0. PreQ0 is then reduced to PreQ1, and preQ1 is subsequently inserted into the tRNA by the enzyme TGT in a transglycosylation reaction in which the genetically encoded base guanine is eliminated); the nature of the temperature dependence is consistent with a requirement for some degree of tRNA tertiary structure in order for recognition by the enzyme to occur
pH optimum: optimal activity at acidic pH; 5.5 (assay at)
Temperature optimum: optimal activity at high temperatures; 80 °C (assay at)
Cloning: gene tgt, overexpression in Escherichia coli strain BL21(DE3)/pYB-I-120, subcloning in Escherichia coli strain DH5alpha
Purification: recombinant TGT 16.8fold from Escherichia coli strain BL21(DE3)/pYB-I-120 by ammonium sulfate fractionation, anion and cation exchange chromatography, and heat treatment

Ishitani, R.; Nureki, O.; Nameki, N.; Okada, N.; Nishimura, S.; Yokoyama, S. Alternative tertiary structure of tRNA for recognition by a posttranscriptional modification enzyme (2005), Cell, 113, 383-394.
Organisms: Pyrococcus horikoshii
Crystal structure: crystal structure of tRNAVal in complex with archaeosine tRNA-guanine transglycosylase at 3.3 A resolution. The enzyme binds a different tRNA conformation (lambda form), in which the canonical core is completely disrupted and the melted D arm is protruded. The PUA domain is found to be crucial for the precise location of the tRNA molecule on the enzyme

Watanabe, M.; Matsuo, M.; Tanaka, S.; Akimoto, H.; Asahi, S.; Nishimura, S.; Katze, J.R.; Hashizume, T.; Crain, P.F.; McCloskey, J.A.; Okada, N. Biosynthesis of archaeosine, a novel derivative of 7-deazaguanosine specific to archaeal tRNA, proceeds via a pathway involving base replacement on the tRNA polynucleotide chain (1997), J. Biol. Chem., 272, 20146-20151.
Organisms: Haloferax volcanii, Haloferax volcanii ATCC 29605
Natural substrates and products: guanine15 in tRNA + 7-cyano-7-carbaguanine -> 7-cyano-7-carbaguanine15 in tRNA + guanine (key enzyme for the biosynthetic pathway leading to archaeosine in archaeal tRNAs) [Haloferax volcanii, Haloferax volcanii ATCC 29605]
Substrates and products: guanine15 in tRNA + 7-cyano-7-carbaguanine -> 7-cyano-7-carbaguanine15 in tRNA + guanine (archaeosine base and 7-aminomethyl-7-deazaguanine are not incorporated into tRNA by this enzyme. Does not require ATP for the base replacement reaction) [Haloferax volcanii, Haloferax volcanii ATCC 29605]
Metals and ions: Mg2+ (Mg2+ may be responsible for conformational rigidity of the tRNA, but not for the enzymatic activity itself. Mg2+ ion is required for activity with the T7 transcript as a substrate. Activity with unfractionated Escherichia coli tRNA does not require Mg2+) [Haloferax volcanii]; high salt concentration approximately 2.4 M is necessary for maximum activity [Haloferax volcanii]
Subunits: x * 78000, SDS-PAGE [Haloferax volcanii]
Molecular weight: 78000 Da (x * 78000, SDS-PAGE) [Haloferax volcanii]
pH optimum: 7.5 [Haloferax volcanii]

Ishitani, R.; Nureki, O.; Fukai, S.; Kijimoto, T.; Nameki, N.; Watanabe, M.; Kondo, H.; Sekine, M.; Okada, N.; Nishimura, S.; Yokoyama, S. Crystal structure of archaeosine tRNA-guanine transglycosylase (2002), J. Mol. Biol., 318, 665-677.
Organisms: Pyrococcus horikoshii
Metals and ions: Zn2+ (contains a zinc-binding site)
Subunits: homodimer
Molecular weight: 66000 Da
Crystal structure: crystal structures of the enzyme at 2.2 A resolution and its complexes with guanine and 7-cyano-7-deazaguanine, at 2.3 and 2.5 A resolutions, respectively

Nomura, Y.; Onda, Y.; Ohno, S.; Taniguchi, H.; Ando, K.; Oka, N.; Nishikawa, K.; Yokogawa, T. Purification and comparison of native and recombinant tRNA-guanine transglycosylases from Methanosarcina acetivorans (2013), Protein Expr. Purif., 88, 13-19.
Organisms: Methanosarcina acetivorans, Methanosarcina acetivorans DSM 2834
Natural substrates and products: guanine15 in tRNA + 7-cyano-7-carbaguanine -> 7-cyano-7-carbaguanine15 in tRNA + guanine [Methanosarcina acetivorans, Methanosarcina acetivorans DSM 2834]
Metals and ions: Mg2+ (maximum activity at 10 mM Mg2+) [Methanosarcina acetivorans]
KM: 0.0012 mM for guanine15 in tRNA (native enzyme, at pH 7.5 and 37°C) [Methanosarcina acetivorans]; 0.0021 mM for guanine15 in tRNA (recombinant enzyme, at pH 7.5 and 37°C) [Methanosarcina acetivorans]
kcat: 0.0311 s-1 for guanine15 in tRNA (native enzyme, at pH 7.5 and 37°C) [Methanosarcina acetivorans]; 0.0667 s-1 for guanine15 in tRNA (recombinant enzyme, at pH 7.5 and 37°C) [Methanosarcina acetivorans]
kcat/KM: 27 mM-1 s-1 for guanine15 in tRNA (native enzyme, at pH 7.5 and 37°C) [Methanosarcina acetivorans]; 31 mM-1 s-1 for guanine15 in tRNA (recombinant enzyme, at pH 7.5 and 37°C) [Methanosarcina acetivorans]
Specific activity: 27 µmol/min/mg (native enzyme, after 2900fold purification, at pH 7.5 and 37°C) [Methanosarcina acetivorans]; 31 µmol/min/mg (recombinant enzyme, after 14fold purification, at pH 7.5 and 37°C) [Methanosarcina acetivorans]
Subunits: heterotetramer (2 * 54000 + 2 * 19000) [Methanosarcina acetivorans]
Molecular weight: 19000 Da [Methanosarcina acetivorans]; 54000 Da [Methanosarcina acetivorans]; 150000 Da (gel filtration) [Methanosarcina acetivorans]
pH optimum: 7.5 [Methanosarcina acetivorans]
Cloning: expressed in Escherichia coli ER2566 cells [Methanosarcina acetivorans]
Purification: ammonium sulfate precipitation, phenyl Sepharose column chromatography, HiTrap Q column chromatography, HiTrap heparin column chromatography, Mono Q column chromatography, and Sephacryl S-200 gel filtration [Methanosarcina acetivorans]

Nomura, Y.; Ohno, S.; Nishikawa, K.; Yokogawa, T. Correlation between the stability of tRNA tertiary structure and the catalytic efficiency of a tRNA-modifying enzyme, archaeal tRNA-guanine transglycosylase (2016), Genes Cells, 21, 41-52.
Organisms: Methanosarcina acetivorans
Natural substrates and products: guanine15 in tRNA + 7-cyano-7-deazaguanine -> 7-cyano-7-deazaguanine15 in tRNA + guanine

Kawamura, T.; Hirata, A.; Ohno, S.; Nomura, Y.; Nagano, T.; Nameki, N.; Yokogawa, T.; Hori, H. Multisite-specific archaeosine tRNA-guanine transglycosylase (ArcTGT) from Thermoplasma acidophilum, a thermo-acidophilic archaeon (2016), Nucleic Acids Res., 44, 1894-1908.
Organisms: Thermoplasma acidophilum, Thermoplasma acidophilum HO-62
Natural substrates and products: guanine15 in tRNA + 7-cyano-7-deazaguanine -> 7-cyano-7-deazaguanine15 in tRNA + guanine [Thermoplasma acidophilum, Thermoplasma acidophilum HO-62]
Cloning: expressed in Thermococcus kodakarensis [Thermoplasma acidophilum]
Purification: HiTrap Q-Sepharose and HiTrap Heparin-Sepharose column chromatography [Thermoplasma acidophilum]

Kawamura, T.; Hirata, A.; Ohno, S.; Nomura, Y.; Nagano, T.; Nameki, N.; Yokogawa, T.; Hori, H. Multisite-specific archaeosine tRNA-guanine transglycosylase (ArcTGT) from Thermoplasma acidophilum, a thermo-acidophilic archaeon (2015), Nucleic Acids Res., 44, 1894-1908 .
Organisms: Pyrococcus horikoshii, Pyrococcus horikoshii OT-3, Thermoplasma acidophilum
Substrates and products: guanine13 in tRNA(Leu) + 7-cyano-7-carbaguanine -> 7-cyano-7-carbaguanine13 in tRNA(Leu) + guanine [Thermoplasma acidophilum]; guanine15 in tRNA(Leu) + 7-cyano-7-carbaguanine -> 7-cyano-7-carbaguanine15 in tRNA(Leu) + guanine [Pyrococcus horikoshii, Thermoplasma acidophilum, Pyrococcus horikoshii OT-3]
Cloning: because the Thermoplasma acidophilum enzyme can not be expressed as a soluble protein in Escherichia coli, an expression system using another thermophilic archaeon, Thermococcus kodakarensis is employed. The arcTGT gene in Thermococcus kodakarensis is disrupted, complemented with the Thermoplasma acidophilum arcTGT gene, and tRNALeu variants are expressed. Mass spectrometry analysis of purified tRNALeu variants reveals the modifications of archaeosine13 and archaeosine15 in the wild-type tRNALeu [Thermoplasma acidophilum]; expressed in E. coli BL21 (DE3) Rosetta 2 strain [Pyrococcus horikoshii]

Enzyme: EC 2.4.2.48: tRNA-guanine15 transglycosylase.
Class: Transferases > Glycosyltransferases > Pentosyltransferases
Synonyms: archaeosine tRNA-guanine transglycosylase, archaeosine tRNAguanine transglycosylase, ArcTGT, TGT, transfer ribonucleic acid guanine15 transglycosylase, tRNA guanine15 transglycosidase, tRNA-guanine transglycosylase
MetaCyc pathways: archaeosine biosynthesis I; archaeosine biosynthesis II
Bai 2000, Protein: tgtA (Q57878) (gene tgtA, orf MJ0436; gene tgt)
Bai 2000, Names used: TGT; tRNA-guanine transglycosylase
Ishitani 2005, Protein: tgtA (O58843)
Watanabe 1997, Protein: tgtA (Q9C4M3) [Haloferax volcanii, Haloferax volcanii ATCC 29605]
Watanabe 1997, Names used: tRNA-guanine transglycosylase [Haloferax volcanii]
Ishitani 2002, Protein: tgtA (O58843)
Ishitani 2002, Names used: archaeosine tRNA-guanine transglycosylase; ArcTGT
Nomura 2013, Protein: tgtA (Q8THU2) [Methanosarcina acetivorans, Methanosarcina acetivorans DSM 2834]
Nomura 2013, Names used: archaeosine tRNAguanine transglycosylase [Methanosarcina acetivorans]; ArcTGT [Methanosarcina acetivorans]
Nomura 2016, Names used: ArcTGT; tRNA-guanine transglycosylase
Kawamura 2016, Names used: archaeosine tRNA-guanine transglycosylase [Thermoplasma acidophilum]; ArcTGT [Thermoplasma acidophilum]
Kawamura 2015, Protein: tgtA (O58843) [Pyrococcus horikoshii, Pyrococcus horikoshii OT-3]; tgtA (Q9HI54) [Thermoplasma acidophilum]
Kawamura 2015, Names used: ArcTGT [Pyrococcus horikoshii, Thermoplasma acidophilum]; multisite-specific archaeosine tRNA-guanine transglycosylase [Thermoplasma acidophilum]; Ta1493 [Thermoplasma acidophilum]